Organism: Gallus gallus
Source: Phospho.ELM

Substrates and sites (1):
- ENSGALP00000016789: T695 SRQARQSRRSTQGVTLTDLQE; PMID 16297917

Kinase or kinase group: ROCK1 (Rho-associated, coiled-coil containing protein kinase 1)
